Pathway figure: Advances in Anti-Cancer Activities of Flavonoids in Scutellariae radix: Perspectives on Mechanism
Paper: Advances in Anti-Cancer Activities of Flavonoids in Scutellariae radix: Perspectives on Mechanism. Yiqing Gu, et al. Int J Mol Sci. 2022 Oct;23(19):11042. PMC9570317, F1
Text mining of the figure suggests these Homo sapiens genes: PTEN, GSK3B, CTNNB1, CCND1, CDK6, CDK4, SOX2, CDK2, CCND2, CCNB1, CDC25C
Text mining of the figure suggests these Mus musculus genes: ti, Pten, Gsk3b, Ctnnb1, Ccnd1, Cdk6, Cdk4, Sox2, Cdk2, Ccnd2, Ccnb1, Cdc25c

Caption: Mechanism of baicalein, wogonin, along with their glycosides (baicalin and wogonoside) in inducing cell cycle arrest and regulating the canonical tumor-associated signaling pathway. Baicalin and wogonin induced cancer cell cycle arrest by regulating cyclin proteins (such as cyclin A, cyclin B1 and cyclin D1). Meanwhile, baicalein and wogonin promote cancer cells apoptosis and inhibit proliferation via PI3K-AKT and AMPK-mTOR pathways, respectively.
